MNXR192753: 3-[(R)-glyceryl]-diphospho-5'-guanosine:7,8-didemethyl-8-hydroxy-5-deazariboflavin 3-phosphoglycerate transferase

Reaction: GMP + 3PG-factor 420-0 = 3-[(R)-glyceryl]-diphospho-5'-guanosine + 7,8-didemethyl-8-hydroxy-5-deazariboflavin + H(+)
Mass and charge balanced.
Compounds:
- GMP (MNXM1101285; chebi:58115), C10H12N5O8P, charge -2, SMILES NC1=NC2=C(N=CN2[C@@H]2O[C@H](COP(=O)([O-])[O-])[C@@H](O)[C@H]2O)C(=O)N1
- 3PG-factor 420-0 (MNXM1130094; keggC:C22299), C19H22N3O13P, charge 0, SMILES O=C1N=C2C(=CC3=C(C=C(O)C=C3)N2C[C@H](O)[C@H](O)[C@H](O)COP(=O)(O)OC[C@@H](O)C(=O)O)C(=O)N1
- 3-[(R)-glyceryl]-diphospho-5'-guanosine (MNXM1113167; chebi:147306), C13H16N5O14P2, charge -3, SMILES NC1=NC2=C(N=CN2[C@@H]2O[C@H](COP(=O)([O-])OP(=O)([O-])OC[C@@H](O)C(=O)[O-])[C@@H](O)[C@H]2O)C(=O)N1
- 7,8-didemethyl-8-hydroxy-5-deazariboflavin (MNXM1364187; chebi:43034), C16H17N3O7, charge 0, SMILES O=C1N=C2C(=CC3=CC=C(O)C=C3N2C[C@H](O)[C@H](O)[C@H](O)CO)C(=O)N1
- H(+) (MNXM1; mnx:PROTON), H, charge 1, SMILES [H+]
EC numbers: 2.7.8.28 (2-phospho-L-lactate transferase)

The same reaction in each source database:
- KEGG R12649 (3-[(R)-glyceryl]-diphospho-5'-guanosine:7,8-didemethyl-8-hydroxy-5-deazariboflavin 3-phosphoglycerate transferase): 3-(D-Glyceryl)-diphospho-5'-guanosine + 7,8-Didemethyl-8-hydroxy-5-deazariboflavin <=> GMP + 3PG-factor 420-0
